Text mining of the figure suggests these Homo sapiens genes: CD14, TLR2, MAL, IRAK4, MYD88, TLR4, TRAF6, TAB1, TAB2, TAB3, CAT, CD83, CD40, CD69, CD86, CD80, ICAM1

Caption: Comparative analysis of transcript and protein abundance in the HSP60-HSP70-TLR2/4 signaling pathway in children with severe malarial anemia. MetaCore™ was employed to illustrate genes with their respective protein products in a cohort of 35 children (non-SMA, n = 19; SMA, n = 16) for whom both RNA and protein data were available. Pathway maps were created without applying thresholds to view all transcript and protein relationships. The transcriptome data mapped to 54/54 nodes (Padj = 9.041 × 10−13), while the proteome data mapped to 30/54 nodes (Padj = 7.413 × 10−10), illustrating the strong biological relationship between the transcriptome and proteome data in the pathway. The lack of a protein match for some of the nodes was because 12 of the proteins were not in the SomaScan array. The details of symbols used in these figures are available at the following site: https://portal.genego.com/legends/MetaCoreQuickReferenceGuide.pdf (accessed on 17 September 2024)
Paper: Transcriptomic and Proteomic Insights into Host Immune Responses in Pediatric Severe Malarial Anemia: Dysregulation in HSP60-70-TLR2/4 Signaling and Altered Glutamine Metabolism. Clinton O. Onyango, et al. Pathogens. 2024 Oct;13(10). PMC11510049, F9
Pathway figure: Comparative analysis of transcript and protein abundance in the HSP60-HSP70-TLR2/4 signaling pathway in children with severe malarial anemia
